Organism: Homo sapiens
Source: miRTarBase
Content: experimentally tested microRNA to target interactions; genes are those of the organism named

Repressed targets with strong evidence (5):
- ABRA (actin binding Rho activating protein): Luciferase reporter assay, qRT-PCR, Western blot; PMID 27739650
- AGAP2-AS1 (AGAP2 antisense RNA 1): Luciferase reporter assay, qRT-PCR, Western blotting (site UGUCGUUGCCAAUAGCCGUCAGCAC); PMID 33604734
- HLA-G (major histocompatibility complex, class I, G): Luciferase reporter assay; PMID 27057628
- IRS1 (insulin receptor substrate 1): Luciferase reporter assay; PMID 27766036
- KLF12 (KLF transcription factor 12): Luciferase reporter assay, qRT-PCR, Western blotting (site GGAGAUCAUUUAUACAGUCGUA); PMID 33604734

Weak evidence from CLASH, PMID 23622248 (1):
- NELFE (negative elongation factor complex member E)

Weak evidence from HITS-CLIP, PMID 19536157 (2):
- ENTHD1 (ENTH domain containing 1)
- RBM27 (RNA binding motif protein 27)

Weak evidence from HITS-CLIP, PMID 23313552 (3):
CRCP, CHD9, ARID1A

Weak evidence from HITS-CLIP, PMID 23824327 (5):
FOXE1, GBP6, IRAK4, PDGFRA, TOMM20

Weak evidence from HITS-CLIP, PMID 24906430 (1):
- BICD2 (BICD cargo adaptor 2)

Weak evidence from HITS-CLIP, PMID 27418678 (1):
- TTYH1 (tweety family member 1)

Weak evidence from PAR-CLIP, PMID 20371350 (3):
LYN, UBE2D4, FEN1

Weak evidence from PAR-CLIP, PMID 21572407 (3):
- COLEC10 (collectin subfamily member 10)
- KIAA0408 (KIAA0408)
- UBXN2B (UBX domain protein 2B)

Weak evidence from PAR-CLIP, PMID 22012620 (9):
- ZNF264 (zinc finger protein 264)
- CSTF1 (cleavage stimulation factor subunit 1)
- MAOB (monoamine oxidase B)
- MBNL1 (muscleblind like splicing regulator 1)
- SREK1IP1 (SREK1 interacting protein 1)
- SEMA3D (semaphorin 3D)
- ZNF326 (zinc finger protein 326)
- ZNF12 (zinc finger protein 12)
- RTTN (rotatin)

Weak evidence from PAR-CLIP, PMID 22100165 (5):
- ACADSB (acyl-CoA dehydrogenase short/branched chain)
- PLSCR1 (phospholipid scramblase 1)
- ZNF256 (zinc finger protein 256)
- SMYD2 (SET and MYND domain containing 2)
- CLIC5 (CLIC family member 5)

Weak evidence from PAR-CLIP, PMID 23446348 (1):
SSR1

Weak evidence from PAR-CLIP, PMID 23592263 (4):
CTPS2, SLFN12L, TFAP2A, VPS52

Weak evidence from PAR-CLIP, PMID 26701625 (9):
- SEC14L4 (SEC14 like lipid binding 4)
- TRIM41 (tripartite motif containing 41)
- FDXR (ferredoxin reductase)
- POU3F3 (POU class 3 homeobox 3)
- POTEG (POTE ankyrin domain family member G)
- POTEM (POTE ankyrin domain family member M)
- PLEKHM1 (pleckstrin homology and RUN domain containing M1)
- EIF4H (eukaryotic translation initiation factor 4H)
- GMEB2 (glucocorticoid modulatory element binding protein 2)

Weak evidence from PAR-CLIP, PMID 27292025 (1):
STK25

microRNA: hsa-miR-628-5p
